dalcetrapib
Oryctolagus cuniculus, Comparative Toxicogenomics Database, MeSH C411602

Dalcetrapib results in decreased activity of protein:
- CETP (PMID 18414186)
